Schematic overview of the two most common pathways with genetic alterations in thyroid cancer—mitogen-activated protein kinase (MAPK) and phosphatidylinositide 3-kinase (PI3K) pathways
Recent advances and emerging therapies in anaplastic thyroid carcinoma. Maria E. Cabanillas, et al. F1000Res. 2018;7:F1000 Faculty Rev-87. PMC6753603, Figure 2

The pathways can be activated by receptor tyrosine kinases (RTKs) being activated by growth factors or by overexpression of the receptor. Constitutive activation of the signaling pathways can be caused by mutations along the pathway, such as BRAF, RAS, PI3K, AKT, or mammalian target of rapamycin (mTOR), mutations in tumor suppressor genes, such as neurofibromin 1 (NF1) or phosphatase and tensin homolog (PTEN) mutations, or fusion RTKs, such as those in RET, neurotropic tropomyosin receptor kinase (NTRK), or anaplastic lymphoma kinase (ALK). Drugs that can inhibit at critical points in the pathway are listed in grey boxes. FGFR, fibroblast growth factor receptor; TSC1, tuberous sclerosis complex 1; TSC2, tuberous sclerosis complex 2; VEGFR, vascular endothelial growth factor receptor.

Automatic matches of the figure's words to Homo sapiens gene names (unchecked): RET, FGFR3, FGFR1, FGFR2, NF1, ALK, PTEN, TSC2, TSC1, MTOR
